MNXR108455: R03823

Reaction: all-trans-beta-carotene = all-trans-lycopene
Mass and charge balanced.
Compounds:
- all-trans-beta-carotene (MNXM1108250; chebi:17579), C40H56, charge 0, SMILES CC1=C(/C=C/C(C)=C/C=C/C(C)=C/C=C/C=C(C)/C=C/C=C(C)/C=C/C2=C(C)CCCC2(C)C)C(C)(C)CCC1
- all-trans-lycopene (MNXM1364638; chebi:15948), C40H56, charge 0, SMILES CC(C)=CCC/C(C)=C/C=C/C(C)=C/C=C/C(C)=C/C=C/C=C(C)/C=C/C=C(C)/C=C/C=C(\C)CCC=C(C)C

The same reaction in each source database:
- KEGG R03823: beta-Carotene <=> Lycopene
- ModelSEED rxn11573 (R03823): beta-Carotene = Lycopene
